a nucleoside 5'-phosphate (cpd39986) in ModelSEED biochemistry

formula C5H7O6PR2, charge -2; SMILES *[C@@H]1[C@H](O)[C@@H](COP(=O)([O-])[O-])O[C@H]1*

Synonyms: nucleoside 5'-phosphate dianions

ChEBI 57867

Formed in:
- H2O + a nucleoside 3',5'-cyclic phosphate <=> H+ + a nucleoside 5'-phosphate (rxn48921)
Consumed in:
- ATP + a nucleoside 5'-phosphate <=> AMP + 5'-Phosphonucleoside 3'-diphosphate (rxn48777)
- H2O + a nucleoside 5'-phosphate <=> Phosphate + Nucleosides (rxn49457)